A KEGG ortholog group

The ortholog described above: Kuttervirus GIY-YIG homing endonuclease
KEGG ortholog K27221
